(6Z,9Z,12Z,15Z,18Z,21Z)-tetracosahexaenoate + ATP + CoA = (6Z,9Z,12Z,15Z,18Z,21Z)-tetracosahexaenoyl-CoA + AMP + diphosphate
Rhea reaction RHEA:87411

Participants:
- (6Z,9Z,12Z,15Z,18Z,21Z)-tetracosahexaenoate: CHEBI:77202; formula C24H35O2, charge -1; SMILES CC/C=C\C/C=C\C/C=C\C/C=C\C/C=C\C/C=C\CCCCC(=O)[O-]
- ATP [ATP(4−)]: CHEBI:30616; formula C10H12N5O13P3, charge -4; SMILES Nc1ncnc2c1ncn2[C@@H]1O[C@H](COP(=O)([O-])OP(=O)([O-])OP(=O)([O-])[O-])[C@@H](O)[C@H]1O
- CoA [coenzyme A(4−)]: CHEBI:57287; formula C21H32N7O16P3S, charge -4; SMILES CC(C)(COP(=O)([O-])OP(=O)([O-])OC[C@H]1O[C@@H](n2cnc3c(N)ncnc32)[C@H](O)[C@@H]1OP(=O)([O-])[O-])[C@@H](O)C(=O)NCCC(=O)NCCS
- (6Z,9Z,12Z,15Z,18Z,21Z)-tetracosahexaenoyl-CoA [(6Z,9Z,12Z,15Z,18Z,21Z)-tetracosahexaenoyl-CoA(4−)]: CHEBI:74086; formula C45H66N7O17P3S, charge -4; SMILES CC/C=C\C/C=C\C/C=C\C/C=C\C/C=C\C/C=C\CCCCC(=O)SCCNC(=O)CCNC(=O)[C@H](O)C(C)(C)COP(=O)([O-])OP(=O)([O-])OC[C@H]1O[C@@H](n2cnc3c(N)ncnc32)[C@H](O)[C@@H]1OP(=O)([O-])[O-]
- AMP [adenosine 5'-monophosphate(2−)]: CHEBI:456215; formula C10H12N5O7P, charge -2; SMILES Nc1ncnc2c1ncn2[C@@H]1O[C@H](COP(=O)([O-])[O-])[C@@H](O)[C@H]1O
- diphosphate [diphosphate(3−)]: CHEBI:33019; formula HO7P2, charge -3; SMILES O=P([O-])([O-])OP(=O)([O-])O
Reaction SMILES (left to right): CC/C=C\C/C=C\C/C=C\C/C=C\C/C=C\C/C=C\CCCCC(=O)[O-].NC1=NC=NC2=C1N=CN2[C@@H]1O[C@H](COP(=O)([O-])OP(=O)([O-])OP(=O)([O-])[O-])[C@@H](O)[C@H]1O.CC(C)(COP(=O)([O-])OP(=O)([O-])OC[C@H]1O[C@@H](N2C=NC3=C2N=CN=C3N)[C@H](O)[C@@H]1OP(=O)([O-])[O-])[C@@H](O)C(=O)NCCC(=O)NCCS>>CC/C=C\C/C=C\C/C=C\C/C=C\C/C=C\C/C=C\CCCCC(=O)SCCNC(=O)CCNC(=O)[C@H](O)C(C)(C)COP(=O)([O-])OP(=O)([O-])OC[C@H]1O[C@@H](N2C=NC3=C2N=CN=C3N)[C@H](O)[C@@H]1OP(=O)([O-])[O-].NC1=NC=NC2=C1N=CN2[C@@H]1O[C@H](COP(=O)([O-])[O-])[C@@H](O)[C@H]1O.O=P([O-])([O-])OP(=O)([O-])O
Status: preliminary, chemically balanced.
Comment: Inferred from experimental evidence in parent RHEA:54536. The CoA activation of tetracosahexaenoate is an essential and logically necessary step in the Sprecher pathway for DHA biosynthesis, and this is well-supported experimentally, albeit indirectly.
Specific form of: a very long-chain fatty acid + ATP + CoA = a very long-chain fatty acyl-CoA + AMP + diphosphate (RHEA:54536)

Enzymes curated in Swiss-Prot (8 proteins, 5 organisms):
- Bos taurus (Bovine): ACSBG1, Long-chain-fatty-acid--CoA ligase ACSBG1 (Q2KHW5; physiological direction left-to-right; by similarity)
- Homo sapiens (Human): ACSBG1, Long-chain-fatty-acid--CoA ligase ACSBG1 (Q96GR2; physiological direction left-to-right; curator inference; PMID:12975357); ACSL6, Long-chain-fatty-acid--CoA ligase 6 (Q9UKU0; physiological direction left-to-right; curator inference; PMID:34602568)
- Macaca fascicularis (Crab-eating macaque) (Cynomolgus monkey): ACSBG1, Long-chain-fatty-acid--CoA ligase ACSBG1 (Q4R4P9; physiological direction left-to-right; by similarity)
- Mus musculus (Mouse): Acsl6, Long-chain-fatty-acid--CoA ligase 6 (Q91WC3; physiological direction left-to-right; by similarity); Acsbg1, Long-chain-fatty-acid--CoA ligase ACSBG1 (Q99PU5; physiological direction left-to-right; by similarity)
- Rattus norvegicus (Rat): Acsl6, Long-chain-fatty-acid--CoA ligase 6 (P33124; physiological direction left-to-right; by similarity); Acsbg1, Long-chain-fatty-acid--CoA ligase ACSBG1 (Q924N5; physiological direction left-to-right; by similarity)

Literature: PMID:11500517
